Protein Rtn (rtn, b2176, UniProt P76446)

Organism: Escherichia coli K-12 MG1655
EC: 3.1.4.52
General function: plasma membrane
Specific function: Involved in resistance to phages N4 and lambda.

Gene Ontology
Function: integral component of membrane; plasma membrane